# GCGR
Organism: Homo sapiens
Protein name: Glucagon receptor

Ligands in cell-cell communication lists:
1. GCG (Pro-glucagon): listed by Baccin 2019 (via LIANA), CellCall (via LIANA), CellChatDB (via LIANA), CellChatDB v2, CellPhoneDB (via LIANA), CellPhoneDB v5, CellTalkDB, Cellinker (via LIANA), ConnectomeDB2025, Guide to Pharmacology (via LIANA), HPMR (via LIANA), LIANA consensus, LRdb, NicheNet v1, NicheNet v2, OmniPath ligrecextra, Pavlicev 2017, Qiao 2014, Ramilowski 2015, connectomeDB2020, iTALK; GCG signalling; secreted signaling; KEGG: hsa04080; Signaling by Pro-glucagon precursor; ligand-receptor; secreted ligand; literature supported; stimulation; PMID 12529935, 4305077, 8382034, 23863937, 32193322, 22863277
2. GNAS (Protein ALEX): listed by Baccin 2019 (via LIANA), CellTalkDB, Cellinker (via LIANA), LIANA consensus, LRdb, NicheNet v2, OmniPath ligrecextra, Ramilowski 2015, connectomeDB2020, iTALK; secreted ligand; literature supported; PMID 1908089, 32193322, 37001505, 37549266, 32371397, 35217653, 32732395
3. ADCYAP1 (Pituitary adenylate cyclase-activating polypeptide): listed by NicheNet v1; predicted
4. ADM (Pro-adrenomedullin): listed by NicheNet v1; predicted
5. ADM2 (Protein ADM2): listed by NicheNet v1; predicted
6. AGT (Angiotensinogen): listed by NicheNet v1; predicted
7. ANXA1 (Annexin A1): listed by NicheNet v1; predicted
8. APP (Amyloid-beta precursor protein): listed by NicheNet v1; predicted
9. AVP (Vasopressin-neurophysin 2-copeptin): listed by NicheNet v1; predicted
10. CALCA (Calcitonin gene-related peptide 1): listed by NicheNet v1; predicted
11. CALCB (Calcitonin gene-related peptide 2): listed by NicheNet v1; predicted
12. CCK (Cholecystokinin): listed by NicheNet v1; predicted
13. CGA (Glycoprotein hormones alpha chain): listed by NicheNet v1; predicted
14. CRH (Corticotropin-releasing hormone): listed by NicheNet v1; predicted
15. EDN1 (Endothelin-1): listed by NicheNet v1; predicted
16. EDN2 (Endothelin-2): listed by NicheNet v1; predicted
17. EDN3 (Endothelin-3): listed by NicheNet v1; predicted
18. F2 (Prothrombin): listed by NicheNet v1; predicted
19. FSHB (Follitropin subunit beta): listed by NicheNet v1; predicted
20. GAST (Gastrin): listed by NicheNet v1; predicted
21. GHRH (Somatoliberin): listed by NicheNet v1; predicted
22. GHRL (Appetite-regulating hormone): listed by NicheNet v1; predicted
23. GIP (Gastric inhibitory polypeptide): listed by NicheNet v1; predicted
24. GNRH1 (Progonadoliberin-1): listed by NicheNet v1; predicted
25. GRP (Gastrin-releasing peptide): listed by NicheNet v1; predicted
26. HCRT (Hypocretin neuropeptide precursor): listed by NicheNet v1; predicted
27. IAPP (Islet amyloid polypeptide): listed by NicheNet v1; predicted
28. INSL3 (Insulin-like 3): listed by NicheNet v1; predicted
29. KISS1 (Metastasis-suppressor KiSS-1): listed by NicheNet v1; predicted
30. KNG1 (Kininogen-1): listed by NicheNet v1; predicted
31. LHB (Lutropin subunit beta): listed by NicheNet v1; predicted
32. NMB (Neuromedin-B): listed by NicheNet v1; predicted
33. NMS (Neuromedin-S): listed by NicheNet v1; predicted
34. NMU (Neuromedin-U): listed by NicheNet v1; predicted
35. NPFF (Pro-FMRFamide-related neuropeptide FF): listed by NicheNet v1; predicted
36. NPS (Neuropeptide S): listed by NicheNet v1; predicted
37. NTS (Neurotensin/neuromedin N): listed by NicheNet v1; predicted
38. OXT (Oxytocin-neurophysin 1 proprotein): listed by NicheNet v1; predicted
39. PMCH (Pro-MCH): listed by NicheNet v1; predicted
40. POMC (Pro-opiomelanocortin): listed by NicheNet v1; predicted
41. PROK1 (Prokineticin-1): listed by NicheNet v1; predicted
42. PROK2 (Prokineticin-2): listed by NicheNet v1; predicted
43. PTH (Parathyroid hormone): listed by NicheNet v1; predicted
44. PTH2 (Tuberoinfundibular peptide of 39 residues): listed by NicheNet v1; predicted
45. PTHLH (Parathyroid hormone-related protein): listed by NicheNet v1; predicted
46. Palmitic acid: listed by MetaLinksDB; metabolite inhibition; score 927
47. QRFP (Orexigenic neuropeptide QRFP): listed by NicheNet v1; predicted
48. RLN1 (Prorelaxin H1): listed by NicheNet v1; predicted
49. RLN2 (Prorelaxin H2): listed by NicheNet v1; predicted
50. RLN3 (Relaxin-3): listed by NicheNet v1; predicted
51. SAA1 (Serum amyloid A-1 protein): listed by NicheNet v1; predicted
52. SCT (Secretin): listed by NicheNet v1; predicted
53. TAC1 (Protachykinin-1): listed by NicheNet v1; predicted
54. TAC3 (Tachykinin-3): listed by NicheNet v1; predicted
55. TRH (Pro-thyrotropin-releasing hormone): listed by NicheNet v1; predicted
56. TSHB (Thyrotropin subunit beta): listed by NicheNet v1; predicted
57. UTS2 (Urotensin-2): listed by NicheNet v1; predicted
58. UTS2B (Urotensin-2B): listed by NicheNet v1; predicted
59. VIP (VIP peptides): listed by NicheNet v1; predicted
60. XCL1 (Lymphotactin): listed by NicheNet v1; predicted
61. XCL2 (Cytokine SCM-1 beta): listed by NicheNet v1; predicted